(R)-pantothenate biosynthesis in Anoxybacillus flavithermus (strain DSM 21510 / WK1)

Class: Cofactor biosynthesis

Sub-pathway: beta-alanine from L-aspartate
Step 1 of 1: Aspartate 1-decarboxylase, gene panD (Aflv_1128), UniProt B7GHT2, EC 4.1.1.11
  L-aspartate + H(+) = beta-alanine + CO2 [RHEA:19497]
  Cofactors: pyruvate
  Location: Cytoplasm
  Function: Catalyzes the pyruvoyl-dependent decarboxylation of aspartate to produce beta-alanine.
  Evidence for the pathway: by sequence model
